Pathway figure: AMPK and Its Downstream Signals in Pain Regulation
Paper: Roles of AMPK and Its Downstream Signals in Pain Regulation. Shenglan Wang, et al. Life (Basel). 2021 Aug;11(8):836. PMC8401922, F3
Candidate Homo sapiens genes, from OCR of the figure and alias matching: CSF1, CSF1R, TSC2, MLST8, ULK1
Candidate Mus musculus genes, from OCR of the figure and alias matching: Csf1, Csf1r, Tsc2, Mlst8, Ulk1

Caption: The role of AMPK on neuroinflammation in microglial cells. AMPK induces autophagy by the direct phosphorylation of ULK1 or VPS34 and the indirect activation of ULK1 via inhibiting the mTORC1 pathway. Microglia can be stimulated to an M1 phenotype to release proinflammatory factors by defective autophagy induced by AMPK in pathological condition, while AMPK activator promotes microglial polarization to the M2 phenotype to release anti-inflammatory factors. AMPK; adenosine monophosphate-activated protein kinase. CSF1; colony stimulating factor 1. CSF1R; colony stimulating factor 1 receptor. DRG; dorsal root ganglion. LC3-II; microtubule-associated protein 1A/1B-light chain 3 (autophagosome membranes-associated form). LPS, lipopolysaccharides. mLST8, mammalian lethal with Sec13 protein 8. mTORC1, mammalian target of rapamycin complex 1. RAPTOR, regulatory protein associated with mTOR. TSC2, tuberous sclerosis complex 2. ULK1, unc-51 like autophagy activating kinase 1. VPS34, vacuolar protein sorting 34.
